Operon: ygaVP
Species: Escherichia coli K-12 MG1655
Database: RegulonDB 14.5
Location: 2797211-2798044, forward strand
Promoter sequences: the transcription start is the capital letter

Genes in order:
1. ygaV (b2667): DNA-binding transcriptional regulator YgaV
2. ygaP (b2668): thiosulfate sulfurtransferase YgaP

Transcription units:
- ygaV, ygaP. Weak evidence, PMID 18245262, 28644990.
